# THBS1+CD36+FYN complex

Organism: Homo sapiens

## Subunits
Thrombospondin-1 (THBS1, UniProt P07996). Adhesive glycoprotein that mediates cell-to-cell and cell-to-matrix interactions. Binds heparin. May play a role in dentinogenesis and/or maintenance of dentin and dental pulp (By similarity). Ligand for CD36 mediating antiangiogenic properties. Plays a role in ER stress response, via its interaction with the activating transcription factor 6 alpha (ATF6) which produces adaptive ER stress response factors (By similarity).
Platelet glycoprotein 4 (CD36, UniProt P16671). Seems to have numerous potential physiological functions. Binds to collagen, thrombospondin, anionic phospholipids and oxidized LDL. May function as a cell adhesion molecule. Directly mediates cytoadherence of Plasmodium falciparum parasitized erythrocytes. Binds long chain fatty acids and may function in the transport and/or as a regulator of fatty acid transport
Tyrosine-protein kinase Fyn (FYN, UniProt P06241), EC 2.7.10.2. Implicated in the control of cell growth. Plays a role in the regulation of intracellular calcium levels, with isoform 2 showing the greater ability to mobilize cytoplasmic calcium in comparison to isoform 1. Required in brain development and mature brain function with important roles in the regulation of axon growth, axon guidance, and neurite extension. Blocks axon outgrowth and attraction induced by NTN1 by phosphorylating its receptor DDC

## Reactions it takes part in
THBS1+CD36+FYN complex + Mitogen-activated protein kinase 14 => Caspase-3 + MAPK14+phosphate complex